Pathway figure: Transition of primordial to primary follicles
Paper: Ontogeny of the ovary in polycystic ovary syndrome. Daniel A. Dumesic, et al. Fertil Steril. ;100(1):23-38. PMC4562327, FIGURE 1
Possible Homo sapiens genes, matched automatically to the figure's text: WNT4, FOXL2, FOXI2, AMH, GDF9, BMP6, BMP15, KL, AR, FSHR

Caption: Transition of primordial to primary follicles. Embryonic specification of the female gonad and formation of primordial follicles depends on WNT4 and FOXL2. Quiescent primordial follicles leave the resting pool by mechanisms that involve changes in both oocyte (activation of the PI3K pathway) and somatic cell (levels of AMH) functions. Primary follicle formation is independent of gonadotropins but is associated with changes in granulosa cell function and morphology leading to expression of IGF-I/-II, FSHR, AMH, AR, and KL. Changes in oocyte functions lead to the production of the zona pellucida and expression of GDF9. KL and GDF9 coordinate to regulate formation of the theca cell layer. GDF9 also appears to enhance theca cell androgen production, which in turn can increase the expression of FSHR. In PCOS, high levels of insulin and LH may act on cognate receptors in theca cells, once organized, to further increase androgen production. Levels of FSHR (and AMH?) are elevated; however, some data indicate that AMH is lower (). Large gray circle: oocyte; red line: zona pellucida; small blue circles: granulosa cells; dark blue boxes: theca cells. Oocyte factor and GDF9 signaling is denoted by green arrows; LH and androgen signaling by red arrows and letters; and insulin signaling by purple arrows. Blue arrows indicate that these primary follicles go on to develop into secondary follicles.
